Ortholog: cyclin D5, plant
KEGG ortholog K18811
Symbol: CYCD5

Functional classification:
* KEGG Orthology (KO) > Not Included in Pathway or Brite > Unclassified: signaling and cellular processes > Signaling proteins

Genes in model organisms:
* Arabidopsis thaliana (thale cress): CYCD5;1
* Oryza sativa japonica (Japanese rice): CYCD5-3, CYCD5-1, CYCD5-2

References:
* Wang G et al. Genome-wide analysis of the cyclin family in Arabidopsis and comparative phylogenetic analysis of plant cyclin-like proteins. Plant Physiol 135:1084-99 (2004) PMID:15208425
